Curated chemical-gene interactions, Comparative Toxicogenomics Database
Organism: Danio rerio

Interactions in context:
- the compound inhibits the reaction [[6-fluorotestosterone co-treated with Norgestrel] binds to and results in increased activity of AR protein] (PMID 33049310)
- the compound binds to and results in increased activity of ESR1 protein (PMID 33049310)
- the compound binds to and results in increased activity of ESR2A protein (PMID 33049310)
- the compound binds to and results in increased activity of ESR2B protein (PMID 33049310)
- the compound binds to and results in increased activity of THRB protein (PMID 33049310)

Compound: 2-chloro-4-phenylphenol (MeSH C012257)
